Compound: (3S)-11-cis-3-Hydroxyretinal
KEGG compound C20428

[Pathways]
  Phototransduction - fly (map04745)
